Molecules and pathways implicated in sulfur mustard (SM)-induced apoptosis
Signaling Molecules in Sulfur Mustard-Induced Cutaneous Injury. Albert L. Ruff, et al. Eplasty. 2008;8:e2. PMC2206000, F2

Molecules and pathways implicated in sulfur mustard (SM)-induced apoptosis. All molecules in red have been demonstrated to be activated or upregulated in SM exposure. Molecules in white have been demonstrated to play a fundamental role in apoptosis in many other systems but have not yet been directly implicated in SM injury. SM-induced DNA damage is believed to lead to p53 activation. SM exposure also induces a rise in the intracellular concentration of Ca2+; though the mechanism of Ca2+; release and precise insult leading to the release remain unclear. However both p53 and Ca2+;signaling appear to lead to the activation of intrinsic mitochondrial pathways of apoptosis. While SM-induced DNA damage does induce PARP activation, the role of PARP in apoptosis may be cell-type dependent and the exact pathway remains to be demonstrated. SM exposure has also been demonstrated to lead to the upregulation of both Fas and FasL activating the extrinsic pathway of apoptosis. However, the mechanism(s) of upregulation of Fas and FasL in SM injury is unknown.

Candidate Mus musculus genes, from OCR of the figure and alias matching: Fasl, Fas, Bad, Bax
